Curated chemical-gene interactions, Comparative Toxicogenomics Database
Organism: Xenopus laevis

Interactions in context:
- the compound inhibits the reaction [Anisomycin promotes the reaction [EIF4E protein binds to EIF4G1.S protein]] (PMID 10477262)
- the compound inhibits the reaction [Anisomycin results in increased phosphorylation of EIF4E protein] (PMID 10477262)
- the compound inhibits the reaction [arsenite promotes the reaction [EIF4E protein binds to EIF4G1.S protein]] (PMID 10477262)
- the compound inhibits the reaction [arsenite results in increased phosphorylation of EIF4E protein] (PMID 10477262)

Compound: Sirolimus (MeSH D020123)
